Siderophore biosynthesis in Staphylococcus aureus (strain USA300 / TCH1516)

Class: Siderophore biosynthesis

Member: N-(2-amino-2-carboxyethyl)-L-glutamate synthase, gene sbnA (USA300HOU_0127), UniProt A8YZ41, EC 2.5.1.140
  O-phospho-L-serine + L-glutamate = N-[(2S)-2-amino-2-carboxyethyl]-L-glutamate + phosphate + H(+) [RHEA:52384]
  Cofactors: pyridoxal 5'-phosphate
  Evidence for the pathway: by similarity
